Increase, Cardiac remodelling
Key event 2084, AOP-Wiki

Level of organisation: Tissue
Upstream events: Increase, Cell injury/death
Downstream events: Decrease Left Ventricular function

Part of:
- Mitochondrial complexes inhibition leading to left ventricular function decrease via increased myocardial oxidative stress (AOP 479, as key event)